cobaltous chloride
Ovis aries, Comparative Toxicogenomics Database, MeSH C018021

Cobaltous chloride results in increased expression of mRNA:
- VEGFA (PMID 24966396)

Effects on cell and tissue processes:
- cobaltous chloride results in decreased carbonate dehydratase activity, in Blood (PMID 29984873)
